Interleukin-1 receptor-associated kinase 1 (gene IRAK1, UniProt P51617, HMDBP08733); also called IRAK-1

Organism: Homo sapiens
EC: 2.7.11.1
General function: Involved in protein binding
Specific function: Binds to the IL-1 type I receptor following IL-1 engagement, triggering intracellular signaling cascades leading to transcriptional up-regulation and mRNA stabilization. Isoform 1 binds rapidly but is then degraded allowing isoform 2 to mediate a slower, more sustained response to the cytokine. Isoform 2 is inactive suggesting that the kinase activity of this enzyme is not required for IL-1 signaling. Once phosphorylated, IRAK1 recruits the adapter protein PELI1
Domains: Pkinase (PF00069), Death (PF00531)

Associated metabolites
Magnesium; Adenosine triphosphate; ADP

Gene Ontology
Function: binding; protein serine/threonine kinase activity; protein kinase activity; transferase activity, transferring phosphorus-containing groups; purine nucleoside binding; nucleoside binding; adenyl nucleotide binding; adenyl ribonucleotide binding; atp binding; kinase activity; protein binding; transferase activity; catalytic activity
Process: biological regulation; regulation of biological process; metabolic process; protein amino acid phosphorylation; cellular metabolic process; regulation of cellular process; phosphorylation; phosphate metabolic process; phosphorus metabolic process; signal transduction

References
PMID 15489334, PMID 18691976, PMID 16094384, PMID 17344846, PMID 12874243, PMID 19675569, PMID 11960013, PMID 15084582, PMID 16286016, PMID 8599092, PMID 10723722, PMID 11397809, PMID 12496252, PMID 12860405